A human signalling or metabolic network element (an asterisk marks a variant)

[Definition]
EGFR* -> PI3K -> PIP3 -> AKT -> MTOR -> S6K

[Steps]
1. EGFR* activates PI3K (PIK3CA, PIK3CB, PIK3CD).
2. PI3K leads to PIP3 (Phosphatidylinositol-3, 4, 5-trisphosphate).
3. PIP3 activates AKT (AKT1, AKT2, AKT3).
4. AKT activates MTOR.
5. MTOR activates S6K (RPS6KB1, RPS6KB2).

[Variants]
- 1956v4 (EGFR*)  EGFR overexpression

[Metabolites]
- Phosphatidylinositol-3,4,5-trisphosphate (C05981)

[Genes]
- EGFR; epidermal growth factor receptor (GeneID 1956)
- PIK3CA; phosphatidylinositol-4,5-bisphosphate 3-kinase catalytic subunit alpha (GeneID 5290)
- PIK3CB; phosphatidylinositol-4,5-bisphosphate 3-kinase catalytic subunit beta (GeneID 5291)
- PIK3CD; phosphatidylinositol-4,5-bisphosphate 3-kinase catalytic subunit delta (GeneID 5293)
- AKT1; AKT serine/threonine kinase 1 (GeneID 207)
- AKT2; AKT serine/threonine kinase 2 (GeneID 208)
- AKT3; AKT serine/threonine kinase 3 (GeneID 10000)
- MTOR; mechanistic target of rapamycin (GeneID 2475)
- RPS6KB1; ribosomal protein S6 kinase B1 (GeneID 6198)
- RPS6KB2; ribosomal protein S6 kinase B2 (GeneID 6199)

Name of this network: EGFR-overexpression to PI3K signaling pathway
KEGG network element N00042, Homo sapiens
Type: Variant

[Network maps]
- Colorectal cancer (nt06260)
- Breast cancer (nt06270)
- Glioma (nt06273)
- PI3K signaling (cancer) (nt06214)

[Pathways]
- Colorectal cancer (hsa05210)
- Glioma (hsa05214)
- Breast cancer (hsa05224)

[Diseases]
- Colorectal cancer (H00020)
- Glioma (H00042)
- Breast cancer (H00031)

[References]
- Wang D et al. The Crosstalk of PTGS2 and EGF Signaling Pathways in Colorectal Cancer. Cancers (Basel) 3:3894-908 (2011) doi:10.3390/cancers3043894
- Bansal K et al. Molecular biology of human gliomas. Technol Cancer Res Treat 5:185-94 (2006) doi:10.1177/153303460600500302
- Li X et al. PI3K/Akt/mTOR signaling pathway and targeted therapy for glioblastoma. Oncotarget 7:33440-50 (2016) doi:10.18632/oncotarget.7961
- Alanazi IO and Khan Z. Understanding EGFR Signaling in Breast Cancer and Breast Cancer Stem Cells: Overexpression and Therapeutic Implications. Asian Pac J Cancer Prev 17:445-53 (2016) doi:10.7314/APJCP.2016.17.2.445
- Mohamed A et al. Targeted therapy for breast cancer. Am J Pathol 183:1096-112 (2013) doi:10.1016/j.ajpath.2013.07.005
